Curated chemical-gene interactions, Comparative Toxicogenomics Database
Organism: Lutjanus peru

The compound results in increased expression of mRNA:
- CASP2, CASP7, GZMA, PRF1 (PMID 31207538)

Effects on cell and tissue processes:
- the compound results in decreased cellular metabolic process, in Leukocytes (PMID 31207538)
- the compound affects reactive oxygen species metabolic process, in Leukocytes, Intracellular Space (PMID 31207538)
- [the compound affects reactive oxygen species metabolic process] which results in increased abundance of Reactive Oxygen Species, in Leukocytes, Intracellular Space (PMID 31207538)

Compound: methylmercuric chloride (MeSH C004925)
